Organism: Homo sapiens
Source: DEPOD

Protein substrates and sites (1):
- MAPK1 (mitogen-activated protein kinase 1): (in vitro and in vivo); PMID 9788880

Phosphatase: DUSP7 (dual specificity phosphatase 7)
